Organism: Homo sapiens
Source: PhosphoSitePlus regulatory sites

Modified sites with a known effect (1):
- K818 dimethylation: SLLEQAQkPIDIRQR | function: molecular association, regulation | protein binding: L3MBTL iso4 (induced) | PMID 23583077

Protein: NRK (Nik related kinase)
Protein type: EC 2.7.11.1; KINASE; Kinase, protein; Protein kinase, STE; Protein kinase, Ser/Thr (non-receptor)
UniProt: Q7Z2Y5
